Cytochrome P450, family 2, subfamily J, polypeptide 2 (gene CYP2J2, UniProt Q2TBK1, BMDBP01455)

Organism: Bos taurus
Type: enzyme
General function: Secondary metabolites biosynthesis, transport and catabolism

Associated metabolites
Iron; Heme